Proposed metabolic pathway from CB3 to OH-CB3s in whole poplar plants
New hydroxylated metabolites of 4-monochlorobiphenyl in whole poplar plants. Guangshu Zhai, et al. Chem Cent J. 2011;5:87-87. PMC3260099, F6

Proposed metabolic pathway from CB3 to OH-CB3s in whole poplar plants. Newly confirmed analytes are shown in bold type, and previously confirmed compounds are in regular type.
